Caption: KEGG pathway visualization of the coagulation and complement cascades (a), cell adhesion molecules (b), calcium signaling pathway (c) and MAPK signaling pathway (d). Red: up-regulated in good responder; blue: down-regulated in good responder
Paper: Proteomics-based insights into mitogen-activated protein kinase inhibitor resistance of cerebral melanoma metastases. Nina Zila, et al. Clin Proteomics. 2018;15:13. PMC5844114, F2
Pathway figure: KEGG pathway visualization of the coagulation and complement cascades (a), cell adhesion molecules (b), calcium signaling pathway (c) and MAPK signaling pathway (d)
